EC 2.4.1.113: alpha-1,4-glucan-protein synthase (ADP-forming)

Class: Transferases (EC 2.-.-.-) > Glycosyltransferases (EC 2.4.-.-) > Hexosyltransferases (EC 2.4.1.-)
Reaction catalysed:
- ADP-glucose + protein = ADP + alpha-D-glucosyl-protein
Comments:
- Builds up alpha-1,4-glucan chains covalently bound to protein, thus acting as an initiator of glycogen synthesis.
